Target: NUP107
Organism: Homo sapiens
Identifier: P57740
Protein name: Nuclear pore complex protein Nup107

Regulation collected from pathway and interaction resources:
1. ATM (Serine-protein kinase ATM) acts on NUP107 [SPIKE; PMID 17525332]
2. ATR (Serine/threonine-protein kinase ATR) acts on NUP107 [SPIKE; PMID 18077418]
3. Signalling regulators without a cited paper, each acts on NUP107: CDK2 [HPRD, PhosphoSite, iPTMnet, phosphoELM]
4. Signalling regulators without a cited paper, each activates NUP107: WEE1 [Wang]
5. FOXP3 (Forkhead box protein P3) regulates transcription of NUP107 [HTRIdb; PMID 20554955]
6. Phosphorylation at Ser10 by CDK2 [HPRD, PhosphoSite, phosphoELM]
7. Phosphorylation at Ser11 by CDK2 [HPRD, PhosphoSite, phosphoELM]
8. Binding partners, no direction known: AHCTF1 [HINT, Lit-BM-17, SPIKE; PMID 17235358, 24315095, 35679397, 24927568]; NUP133 [BioGRID, HINT, HPRD, IntAct, Lit-BM-17, SPIKE; PMID 19674973, 11564755, 17363900, 18570875, 26416747, 26496610, 27194810, 30179222, 33961781, 34646014, 35271311, 35679397, 15146057, 17360435, 20676042, 24927568, 17145710]; NUP160 [HINT, SPIKE; PMID 11564755, 26496610, 35679397, 17145710]; NUP214 [BioGRID, HPRD; PMID 9166401]; NUP93 [HINT, SPIKE; PMID 17235358, 26496610]; NUP98 [HINT, SPIKE; PMID 11564755, 26416747, 34646014, 35271311, 35679397, 17145710]

Intercellular roles and location: intracellular